Reaction: GTP(4-) (CHEBI:37565) + water (CHEBI:15377) => GDP(3-) (CHEBI:58189) + hydron (CHEBI:15378) + hydrogenphosphate (CHEBI:43474)

Catalytic residues:
- Lys25 (Lys24 in PDB 4pc7 chain A, CATH 3.40.50.300): electrostatic stabiliser
- His85 (His84 in PDB 4pc7 chain A, CATH 3.40.50.300): electrostatic stabiliser
- Thr26 (Thr25 in PDB 4pc7 chain A, CATH 3.40.50.300): metal ligand
- Asp22 (Asp21 in PDB 4pc7 chain A, CATH 3.40.50.300): electrostatic stabiliser
- Gly84 (Gly83 in PDB 5jbq chain A, CATH 3.40.50.300), main-N: electrostatic stabiliser

Mechanism proposal 1 (rating 3 of 3): The reaction of the GTPase of EF-Tu follows a concerted early proton transfer to the γ-phosphate, resulting in subsequent nucleophilic attack on the γ-phosphate monoanion by hydroxide. His 85 is shown to be doubly protonated and is involved in the stabilization of the negative charge development along with the back bone NH of Gly 84 which together form an oxyanion hole. This effect also requires the effect of Asp 22 which replies the negative charge of the phosphate toward His 85. Lys 25 lastly stabilises the leaving group phosphate's negative charge.
Step 1. The water protonates the gamma phosphate and the hydroxide formed then nucleophilically attacks the phosphate.
Step 2. The pentacoordinate transition state collapse resulting in the cleavage of the phosphodiester bond.
Chemical components: bimolecular nucleophilic addition, overall product formed, unimolecular elimination by the conjugate base, intermediate collapse, overall reactant used, intermediate formation, proton transfer
References: (PMID:20434456); (PMID:24282301); (PMID:23864225); (PMID:25515218); (PMID:23591900)

The enzyme is protein-synthesizing GTPase (elongation factor Tu) (EC 3.6.5.3), M-CSA entry 535. Reference protein: tufA (P0CE47) of Escherichia coli (strain K12);  (Q7M0J8) of Planobispora rosea.
Elongation factor Tu hydrolyses GTP to give GDP and Pi, thus providing the free energy that the ribosome needs to incorporate amino acids into the growing polypeptide. As such, it shows homology to other GTP binding proteins such as the oncogene ras, but may show a different mechanism of GTP hydrolysis. Many antibiotics are able to inhibit EFTu, making study of its mechanism particularly useful in view of the possibility of synthesising new antibiotics.
